fbl (ZFIN:ZDB-GENE-040426-1936)
Organism: Danio rerio
Type: Gene Ontology causal activity model

Other statements:
- fbl (located in nucleolus) [direct assay: PMID 23357851]